GABA-Transaminase Deficiency (SMP0000351, PW000109)

Organism: Homo sapiens
Category: Metabolite Pathway / Disease

Description
GABA-transaminase deficiency, also known as gamma-amino butyric acid transaminase (GABA-T) deficiency, is an extremely rare autosomal recessive inborn error of metabolism (IEM) that is caused by a defect in the ABAT gene, which codes for 4-aminobutyrate (GABA) aminotransferase. This enzyme is present in several tissues in addition to brain and is most active in liver, and it catalyzes the conversion of GABA and 2-oxoglutarate into succinic semialdehyde and L-glutamate, and when it is deficient, GABA levels in the body, specifically the cerebrospinal fluid, are elevated. GABA is a neurotransmitter found in the nervous system that inhibits neurons from firing, and also affects the development of the brain, as well as regulating muscle tone. GABA-T can also convert beta-alanine and oxoglutaric acid to L-glutamic acid and malonic semialdehyde as part of the beta-alanine metabolism pathway, and when it is mutated, leads to an accumulation of beta-alanine within the cell. GABA-T deficiency is characterized by an increase of GABA levels in the cerebrospinal fluid. Symptoms of this disorder include low muscle tone and psychomotor retardation, as well as potential epilepsy and excessive sleeping. Treatment with Flumanezil, sold as Anexate, Lanexat, Mazicon or Romazicon, a GABA-A antagonist, has been tested and may be beneficial in some cases, and potentially more effective if started at a young age. It is estimated that GABA-T deficiency affects less than 1 in 1,000,000 individuals, as only five cases have been reported in literature as of 2017.

Reactions and transport
1. L-Aspartic acid => Carbon dioxide + β-Alanine; enzyme: Glutamate decarboxylase 1 (GAD1); EC 4.1.1.15; in Cytoplasm
2. Transport: β-Alanine [Extracellular Space] => β-Alanine [Cytoplasm]
3. β-Alanine + Oxoglutaric acid => Malonic semialdehyde + L-Glutamic acid; enzyme: 4-aminobutyrate aminotransferase, mitochondrial (ABAT); in Mitochondrial Matrix
4. Coenzyme A + Malonic semialdehyde + NAD => Acetyl-CoA + Carbon dioxide + NADH; enzyme: Methylmalonate-semialdehyde dehydrogenase [acylating], mitochondrial (ALDH6A1); in Mitochondrial Matrix
5. Dihydrouracil + NADP <=> Uracil + NADPH; enzyme: Dihydropyrimidine dehydrogenase [NADP(+)] (DPYD); EC 1.3.1.2; in Cytoplasm
6. Anserine + Water => 3-Methylhistidine + β-Alanine; enzyme: Beta-Ala-His dipeptidase (CNDP1); EC 3.4.13.20; in Extracellular Space
7. Water + Carnosine => L-Histidine + β-Alanine; enzyme: Beta-Ala-His dipeptidase (CNDP1); EC 3.4.13.20; in Extracellular Space
8. Water + Dihydrouracil <=> Ureidopropionic acid; enzyme: Dihydropyrimidinase (DPYS); EC 3.5.2.2; in Cytoplasm
9. Ureidopropionic acid + Water <=> Carbon dioxide + β-Alanine + Ammonia; enzyme: Beta-ureidopropionase (UPB1); EC 3.5.1.6; in Cytoplasm
10. Oxygen + Water + 1,3-Diaminopropane => 3-Aminopropionaldehyde + Hydrogen peroxide + Ammonia; enzyme: Membrane primary amine oxidase (AOC3); EC 1.4.3.21; in Cell Membrane
11. Water + 3-Aminopropionaldehyde + NAD => β-Alanine + NADH + Hydrogen Ion; enzyme: Aldehyde dehydrogenase, mitochondrial (ALDH2); EC 1.2.1.3; in Mitochondrial Matrix

Linked pathways
Pyrimidine Metabolism (SMP0000046) via Uracil; Intestinal Microflora via Pantothenic acid, β-Alanine; Aspartate Metabolism (SMP0000067) via L-Aspartic acid; Propanoate Metabolism (SMP0000016) via Malonic semialdehyde; Pantothenate and CoA Biosynthesis (SMP0000027) via Pantothenic acid

Proteins
Membrane primary amine oxidase (AOC3, Q16853); Aldehyde dehydrogenase, mitochondrial (ALDH2, P05091); 4-aminobutyrate aminotransferase, mitochondrial (ABAT, P80404); Glutamate decarboxylase 1 (GAD1, Q99259); Beta-Ala-His dipeptidase (CNDP1, Q96KN2); Dihydropyrimidine dehydrogenase [NADP(+)] (DPYD, Q12882); Beta-ureidopropionase (UPB1, Q9UBR1); Dihydropyrimidinase (DPYS, Q14117); Methylmalonate-semialdehyde dehydrogenase [acylating], mitochondrial (ALDH6A1, Q02252)

Metabolites
1,3-Diaminopropane; 3-Aminopropionaldehyde; 3-Methylhistidine; Acetyl-CoA; Ammonia; Anserine; Carbon dioxide; Carnosine; Coenzyme A; Dihydrouracil; Hydrogen Ion; Hydrogen peroxide; L-Aspartic acid; L-Glutamic acid; L-Histidine; Malonic semialdehyde; NAD; NADH; NADP; NADPH; Oxoglutaric acid; Oxygen; Pantothenic acid; Uracil; Ureidopropionic acid; Water; β-Alanine

References
PMID 3985010, PMID 3790108, PMID 10407778, PMID 28411234, PMID 27508152, PMID 16046297, PMID 12975309, PMID 16177791, PMID 8088791, PMID 1549570, PMID 1683462, PMID 10542323, PMID 11508704, PMID 15461802